Candidate Homo sapiens genes, from OCR of the figure and alias matching: DHFR, TYMS, GART, MTRR, MTHFR, MTR, DNMT3A, AHCYL1, MTHFD1, TH

Caption: Intracellular 1-carbon metabolism (simplified), emphasizing pathways relevant to the text. Multiple significant alterations in gene expression in this metabolic pathway were observed. Enzyme gene names are shown in capital letters, upregulated genes are shown in green and downregulated genes red, genes whose expression did not change are shown in black. Major end-products relevant to the discussion are in bold italics. Methionine adenosyltransferase 2b (MAT2b) is upregulated but all other genes whose expression were altered were downregulated. Notably thymidylate synthase (TYMS),dihydrofolate reductase (DHFR) and 2 de novo DNA methyltransferases 3A and 3B (DNMT3A and DNMT3B) are downregulated. CTH (cystathionine lyase) is reduced as well. The function of the gene product of AHCYL1 (S-adenosylhomocysteine hydrolase-like 1) is not known with certainty but a highly homologous protein catalyzes the reversible hydrolysis of S-adenosylhomocysteine (S-Adohcy) to adenosine and L-homocysteine. Additional genes that were downregulated include folate receptor 1 (FOLR1); gamma glutamyl hydrolase (‘conjugase’,GGH), an enzyme that cleaves the polyglutamyl tail of folates; methylenetetrahydrofolate dehydrogenease (MTHFD1), which is involved in the interconversion of 1-carbon derivatives of tetrahydrofolate; 5-methyltetrahydrofolate-homocysteine methyltransferase reductase (MTRR), which regenerates an active form of methionine synthase (MTR) via reductive methylation with vitamin B12 as cofactor; and phosphoribosylglycinamide formyltransferase (GART), which is pivotal in purine biosynthesis. THF = tetrahydrofolate; S-AdoMet = S-adenosylmethionine; S-AdoHcy = S-adenosylhomocysteine.
Paper: Altered folate availability modifies the molecular environment of the human colon: implications for colorectal carcinogenesis. Petr Protiva, et al. Cancer Prev Res (Phila). ;4(4):530-543. PMC3742550, F3
Pathway figure: Intracellular 1-carbon metabolism (simplified), emphasizing pathways relevant to the text
